Relations of Homo sapiens SFI1 in Comparative Toxicogenomics Database, through Pathway Commons
Gene-to-gene relations here were derived automatically, often by joining two papers through a shared chemical. They need not mean that one gene acts on the other.

SFI1 has its expression controlled by INS [PMID 28628672]; NOG [PMID 27188386].
SFI1 is affected by 2,2',5,5'-tetrachlorobiphenyl [PMID 36804509]; 3-isobutyl-1-methyl-7H-xanthine [PMID 28628672]; 4,4'-sulfonyldiphenol [PMID 28628672]; acrylamide [PMID 32763439]; aristolochic acid A [PMID 33212167]; copper(II) sulfate [PMID 19549813]; cyclosporin A [PMID 25562108]; dexamethasone [PMID 28628672]; dorsomorphin [PMID 27188386]; hydrogen peroxide [PMID 20044591]; indometacin [PMID 28628672]; methylmercury chloride [PMID 28001369]; paracetamol [PMID 26690555, 29067470]; perfluorohexanesulfonic acid [PMID 25812627]; perfluorononanoic acid [PMID 25812627]; perfluorooctane-1-sulfonic acid [PMID 25812627]; perfluorooctanoic acid [PMID 25812627]; phenylmercury acetate [PMID 26272509, 27188386].